MNXR158619: Acetyl Coenzyme A C-Acyltransferase

Reaction: acetyl-CoA + octadecanoyl-CoA = 3-oxoeicosanoyl-CoA + CoA
Mass and charge balanced.
Compounds:
- acetyl-CoA (MNXM1104266; chebi:57288), C23H34N7O17P3S, charge -4, SMILES CC(=O)SCCNC(=O)CCNC(=O)[C@H](O)C(C)(C)COP(=O)([O-])OP(=O)([O-])OC[C@H]1O[C@@H](N2C=NC3=C2N=CN=C3N)[C@H](O)[C@@H]1OP(=O)([O-])[O-]
- octadecanoyl-CoA (MNXM1104352; chebi:57394), C39H66N7O17P3S, charge -4, SMILES CCCCCCCCCCCCCCCCCC(=O)SCCNC(=O)CCNC(=O)[C@H](O)C(C)(C)COP(=O)([O-])OP(=O)([O-])OC[C@H]1O[C@@H](N2C=NC3=C2N=CN=C3N)[C@H](O)[C@@H]1OP(=O)([O-])[O-]
- 3-oxoeicosanoyl-CoA (MNXM1104443; chebi:65115), C41H68N7O18P3S, charge -4, SMILES CCCCCCCCCCCCCCCCCC(=O)CC(=O)SCCNC(=O)CCNC(=O)[C@H](O)C(C)(C)COP(=O)([O-])OP(=O)([O-])OC[C@H]1O[C@@H](N2C=NC3=C2N=CN=C3N)[C@H](O)[C@@H]1OP(=O)([O-])[O-]
- CoA (MNXM727276; chebi:57287), C21H32N7O16P3S, charge -4, SMILES CC(C)(COP(=O)([O-])OP(=O)([O-])OC[C@H]1O[C@@H](N2C=NC3=C2N=CN=C3N)[C@H](O)[C@@H]1OP(=O)([O-])[O-])[C@@H](O)C(=O)NCCC(=O)NCCS

The same reaction in each source database:
- BiGG HMR_3073 (Acetyl Coenzyme A C-Acyltransferase): Acetyl-CoA + Stearoyl-CoA (n-C18:0CoA) = Coenzyme A + 3-oxoicosanoyl-CoA(4-)
- BiGG HMR_3114 (Acetyl Coenzyme A C-Acyltransferase): Acetyl-CoA + Stearoyl-CoA (n-C18:0CoA) = Coenzyme A + 3-oxoicosanoyl-CoA(4-)
- Rhea 78599: octadecanoyl-CoA + acetyl-CoA = 3-oxoeicosanoyl-CoA + CoA
- VMH HMR_3073: Coenzyme A + 3-oxoeicosanoyl-CoA => Acetyl-CoA + Stearoyl-CoA (n-C18:0CoA)
- VMH HMR_3114: Coenzyme A + 3-oxoeicosanoyl-CoA => Acetyl-CoA + Stearoyl-CoA (n-C18:0CoA)
